Tobramycin (cpd00317) in ModelSEED biochemistry

formula C18H42N5O9, charge 5, mass 472.0; SMILES [NH3+]C[C@H]1O[C@H](O[C@H]2[C@H](O)[C@@H](O[C@H]3O[C@H](CO)[C@@H](O)[C@H]([NH3+])[C@H]3O)[C@H]([NH3+])C[C@@H]2[NH3+])[C@H]([NH3+])C[C@@H]1O; InChIKey NLVFBUXFDBBNBW-PBSUHMDJSA-S

Synonyms: (1S,2S,3R,4S,6R)-4,6-diazaniumyl-3-[(2,6-diazaniumyl-2,3,6-trideoxy-alpha-D-ribo-hexopyranosyl)oxy]-2-hydroxycyclohexyl 3-azaniumyl-3-deoxy-alpha-D-glucopyranoside; 3'-Deoxykanamycin B; Nebramycin factir 6

KEGG C00397; MetaCyc CPD-14154; ChEBI 73678

Formed in:
- H2O [inside] + ATP [inside] + Tobramycin [inside] => ADP [inside] + Phosphate [inside] + H+ [inside] + Tobramycin [outside] (rxn18799, EC 3.6.3.44)
Consumed in:
- Carbamoylphosphate + Tobramycin => Phosphate + Nebramycin factor 5' (rxn23437, EC 2.1.3.-)
- Tobramycin + O-Carbamoyladenylate => AMP + H+ + Nebramycin factor 5' (rxn40314)
- GTP + Tobramycin <=> GDP + H+ + tobramycin 2''-phosphate (rxn44287)
- H2O + ATP + Carbamoylphosphate + Tobramycin => Phosphate + PPi + AMP + H+ + Nebramycin factor 5' (rxn45032)